Caption: PTE attenuates microglial inflammation and neuronal apoptosis and oxidative stress via SIRT-1 pathway. PTE, pterostilbene. LPS, lipopolysaccharide. ROS, reactive oxygen species. MDA, malondialdehyde. SOD, superoxide dismutase. GSH, glutathione.
Paper: Pterostilbene Attenuates Cocultured BV-2 Microglial Inflammation-Mediated SH-SY5Y Neuronal Oxidative Injury via SIRT-1 Signalling. Qiang Zhu, et al. Oxid Med Cell Longev. 2020;2020:3986348. PMC7426790, F6
Pathway figure: PTE attenuates microglial inflammation and neuronal apoptosis and oxidative stress via SIRT-1 pathway
